Organism: Arabidopsis thaliana
Source: PlantGSEA

Genes (189):
AT1G75490, sks4, PYE, CYP78A7, AT1G26270, SOM, UP6, SIR, AT1G19450, AT5G10740, BIM2, AT4G24160, LBD40, SK13, LBD41, IQD22, AT1G25550, NAC014, AT1G69840, GRXS13, CRF1, GATA1, AT2G43500, AT1G72820, AT1G56220,
ROPGAP3, CYS2, AT3G14360, AT4G35850, AT1G80530, HSD5, ARF18, FP3, KUP3, ACDO1, AT5G65900, AT5G06980, STE1, THE1, AT1G19110, AT3G61420, EXPA10, ARA-2, AT1G16850, AT5G23850, ABI5, AT5G42250, AT3G62630, AT4G24110, PSB27,
HAT1, PHYB, AT2G45910, CAX2, AT2G27500, AT5G05600, AT3G15200, NAC019, HB22, ACHT4, ABCB4, IAA16, HA11, SCL3, AT3G47650, RING, RAD23C, PIL2, AT3G57020, AT3G03150, DYL1, GI, AT1G01260, GRF8, BUB3.1,
WNK4, AT1G79150, AT3G13310, AT5G66590, AT5G49710, AT1G67310, BEH4, AT3G60690, AGL44, AT5G03370, NUDX25, ASPGB1, ABCC5, AT3G17830, AT5G35660, HA4, AT5G65300, PHYA, EXPA8, AT4G33800, AT5G01720, AT2G45590, GTL1, CBSX5, AT5G02580,
AT5G65380, AT1G03610, AT1G16840, FHL, COL4, AT3G56350, AT1G31240, AT2G45620, RALFL34, AGP15, ATAF1, AT3G54000, ESC, AT1G03590, IDD1, JAZ1, AT1G49500, AT5G08139, AT1G27990, AT1G75810, AT2G21520, SIP2, AT1G62290, AT2G42770, GBF3,
GID1A, GRF5, AT2G44920, AT2G38465, SCE1, AT1G14910, XTH28, AT3G14205, AT2G45820, HEC1, TPR2, ABCG11, AT1G74940, AT4G28240, AT1G22060, RGA1, ABCG15, BRG3, PUB19, AT5G28300, AT1G03990, AT1G68670, PSY1, AT1G80440, MIPS1,
BGLU44, MFP1, CKX5, AT4G18650, HAI2, ACR3, ARF2, AT5G01950, ATTPPA, AT2G16660, AT1G70790, ALDH2C4, AT1G32920, CAT3, AT4G37550, UGT84A2, AT1G17830, EXL3, AT5G61590, AT3G25870, GLYI8, SPPL4, VPS24.1, ST2A, AT3G52500,
NIT1, CP1, TPL, BAG7, ABI3, AT5G07020, AT3G21540, AT5G60670, CRF3, EXL2, AT-HSFA7B, CRF2, AT5G10750, RSW10

Gene list: ATBHLH15_CONFIRMED
Confirmed target genes of transcription factor: AtbHLH15
Collection: other
